Possible Homo sapiens genes, matched automatically to the figure's text: ACY1, FAR2, CER1

Caption: Transcription and expression analysis of genes related to wax synthesis pathway in leaves of ‘Ningqi I’ goji and ‘Huangguo’ goji. Main pathways of plant wax biosynthesis are fatty acid de novo synthesis, fatty acid elongation, decarbonylation pathway, and acyl reduction pathway. Expression level gradually increased from blue to red. Very long chain fatty acids (VLCFAs); acetyl-CoA carboxylase (ACC); palmitoyl carrier protein thioesterase (FATB); long-chain acyl-CoA synthase 2 (LACS2); β-ketoacyl-CoA synthase (KCS); ultralong-chain aldehyde decarbonylase 1 (CER1); alkane hydroxylase (MAH1); ultralong-chain aldehyde decarbonylase 3 (CER3); fatty acyl-CoA reductase 2 (FAR2); wax ester synthase (WSD1). ‘N’ stands for ‘Ningqi I’ goji leaves and ‘H’ represents ‘Huangguo’ goji leaves
Paper: Integration of Transcriptome and Metabolome Reveals Wax Serves a Key Role in Preventing Leaf Water Loss in Goji (Lycium barbarum). Xingbin Wang, et al. Int J Mol Sci. 2024 Oct;25(20). PMC11507121, F6
Pathway figure: Transcription and expression analysis of genes related to wax synthesis pathway in leaves of ‘Ningqi I’ goji and ‘Huangguo’ goji
